Heme O biosynthesis in Corynebacterium jeikeium (strain K411)

Class: Porphyrin-containing compound metabolism

Sub-pathway: heme O from protoheme
Step 1 of 1: Protoheme IX farnesyltransferase, gene ctaB (jk0991), UniProt Q4JVK2, EC 2.5.1.141
  heme b + (2E,6E)-farnesyl diphosphate + H2O = Fe(II)-heme o + diphosphate [RHEA:28070]
  Location: Cell membrane; Multi-pass membrane protein
  Function: Converts heme B (protoheme IX) to heme O by substitution of the vinyl group on carbon 2 of heme B porphyrin ring with a hydroxyethyl farnesyl side group.
  Evidence for the pathway: by sequence model
